Pathway figure: Promotion of chemerin in rat diabetic kidney disease through enhancement of TGFB1/Smads/CTGF pathway
Paper: Promotion of chemerin in rat diabetic kidney disease through enhancement of TGF-β1/Smads/CTGF pathway. Weiwei Wang, et al. Am J Transl Res. 2021;13(9):10206-10217. PMC8507004, F1
Text mining of the figure suggests these Homo sapiens genes: SMCP, MOCOS, ZC4H2, SLC9C1, EFNA5, IFNGR2, PSMD4, ENPEP

Caption: The features of the pcDNA™ 3.1 (+) vector. The complete sequences for pcDNA™ 3.1 (+) were downloaded from www.invitrogen.com.
